A schematic representation of the engineered pathway for production of medium chain omega-1/2/3 HFAs in E
Metabolic Engineering for Enhanced Medium Chain Omega Hydroxy Fatty Acid Production in Escherichia coli. Kang Xiao, et al. Front Microbiol. 2018;9:139. PMC5808347, F1

A schematic representation of the engineered pathway for production of medium chain ω-1/2/3 HFAs in E. coli. CnFatB3, CcFatB1, and CpFatB2 represent acyl-ACP thioesterases from Cocos nucifera, Cinnamomum camphora, and Cuphea palustris, respectively. FadD, acyl-CoA synthase from E. coli. P450BM3, P450 monooxygenase from Bacillus megaterium.

Text mining of the figure suggests these Homo sapiens genes: FADD
